XMD-12
Type: synthetic organic

Targets:
- aurora kinase A [AURKA] (inhibitor, inhibition; pIC50 8.2; human; PMID 21992004)
- aurora kinase B [AURKB] (inhibitor, inhibition; pIC50 7.7; human; PMID 21992004)
- leucine rich repeat kinase 2 [LRRK2] (inhibitor, inhibition; pIC50 7.5; human; PMID 21992004)